Milk protein synthesis pathway in porcine mammary gland
Recent progress of porcine milk components and mammary gland function. Shihai Zhang, et al. J Anim Sci Biotechnol. 2018;9:77. PMC6196465, F3

Milk protein synthesis pathway in porcine mammary gland. Note: Amino acids from blood are taken up by the porcine mammary gland through cationic amino acid transporters (CAT-1 and CAT-2B), neutral amino acid transporters (ASCT1, LAT2 and SNAT2), cationic and neutral amino acid transporters (b0,+AT, ATB0,+,y+LAT1, y+LAT2), and anionic amino acid transporters (EAAC1 and EAAC3). Amino acid uptake by the porcine mammary gland can be divided into three levels: high level (leucine, arginine and lysine), middle level (valine, isoleucine, threonine, phenylalanine), and low level (tyrosine, methionine and histidine). Subsequently, amino acids are converted into caseins and whey proteins, such as, αS1-casein (CSN1S1), αS2-casein (CSN1S2), β-casein (CSN2), κ-casein (CSN3), α-lactalbumin (LALBA), whey acidic protein (WAP), LTF (lactotransferrin), ALB (albumin). Abbreviations: CAT1, cationic amino acid transporter1; CAT-2B, cationic amino acid transporter 2B; ASCT1, system ASC neutral amino acid transporter 1; LAT2, L-type amino acid transporter 2; SNAT2, sodium-coupled neutral amino acid transporter 2; b0,+AT, b0,+ amino acid transporter; ATB0,+, B0,+amino acid transporter; y+LAT1, y+-type amino acid transporter 1; y+LAT2, y+-type amino acid transporter 2; EAAC1, excitatory amino-acid carrier 1; EAAC3, excitatory amino-acid carrier 3

Possible Homo sapiens genes, matched automatically to the figure's text: LALBA, 107966124, LAT2
